pcdh19 (ZFIN:ZDB-GENE-030131-4218)
Organism: Danio rerio
Type: Gene Ontology causal activity model

Annotated activities:
- pcdh19 has calcium ion binding [direct assay: PMID 27787195]
- pcdh19 has identical protein binding; input pcdh19 [physical interaction: PMID 27787195]
- pcdh19 acts causally upstream of or within neural tube formation [mutant phenotype: PMID 19615992]
- pcdh19 acts causally upstream of or within visual perception [mutant phenotype: PMID 26598617]
- pcdh19 acts causally upstream of or within brain morphogenesis [mutant phenotype: PMID 19615992]
Other statements:
- pcdh19 (located in membrane) [direct assay: PMID 27787195]